OSMR mutation
KEGG variant 9180v1, Homo sapiens
Type: Loss of function
Gene: OSMR  oncostatin M receptor

[Variations]
- mutations; OmimVar: 601743

[Networks]
- JAK-STAT signaling (nt06518)

[Diseases]
- Primary localized cutaneous amyloidosis (H01217)

[References]
- Arita K et al. A novel OSMR mutation in familial primary localized cutaneous amyloidosis in a Japanese family. J Dermatol Sci 55:64-5 (2009) PMID:19375894
